Melk (MGI:MGI:106924)
GO-CAM causal activity model. Organism: Mus musculus.

Annotated activities:
- Melk acts causally upstream of or within intrinsic apoptotic signaling pathway in response to oxidative stress [PMID 18948261]
- Melk has protein kinase activity [PMID 9305775]
- Melk has protein serine/threonine kinase activity [PMID 9305775]
Other statements:
- Melk (located in cytoplasm) [PMID 10417823]